regulator of telomere elongation helicase 1
KEGG ortholog K11136
Symbol: RTEL1
EC: 5.6.2.3

[Pathways]
* Homologous recombination (map03440)

[Diseases]
* Dyskeratosis congenita (DC) (H00507)

[Functional classification]
* Enzymes > 3. Hydrolases > 3.6  Acting on acid anhydrides > 3.6.4  Acting on acid anhydrides to facilitate cellular and subcellular movement > 3.6.4.12  DNA helicase
* DNA replication proteins > Eukaryotic Type > DNA Replication Termination Factors > Other telomere regulation proteins > Others

[Genes in model organisms]
* Homo sapiens (human): RTEL1
* Mus musculus (house mouse): Rtel1
* Drosophila melanogaster (fruit fly): Rtel1
* Caenorhabditis elegans (nematode): rtel-1
* Arabidopsis thaliana (thale cress): AT1G79950
* Rattus norvegicus (rat): Rtel1
* Danio rerio (zebrafish): rtel1
* Oryza sativa japonica (Japanese rice): RTEL1

[Cross-references]
* GO: 0004003

[References]
* Barber LJ et al. RTEL1 maintains genomic stability by suppressing homologous recombination. Cell 135:261-71 (2008) doi:10.1016/j.cell.2008.08.016
